BACH1 (BTB and CNC homology 1, basic leucine zipper transcription factor 1)
Signalling relations curated in SPIKE. Organism: Homo sapiens.

- Upstream: MIR155 inhibits (-) BACH1. activity assay [Skalsky 2007, PMID 17881434]
- Downstream: BACH1 inhibits (-) the regulation of NQO1 by NFE2L2 by transcription regulation, acting on NFE2L2 [Dhakshinamoorthy 2005, PMID 15734732]
- Downstream: BACH1 inhibits (-) NQO1 by transcription regulation [Dhakshinamoorthy 2005, PMID 15734732]